Regulated operon: yjbJ
Organism: Bacillus subtilis 168
Source: DBTBS 4.1

Genes
Genes Synonyms Direction Genome position Function COG ID
yjbJ
- 1235163..1235708 COG0741M

Operon evidence: Genome analysis
Reference: Serizawa M, et al. (2004)

Promoters

Binding factor Regulation Location Absolute position Binding seq.(cis-element) Experimental evidence
SigD Promoter ND 1235751..1235803 GCCCGCTTTCAAGTTTCAGTTCTTTGCTCAGCCAATATACAAACGGTCTGACA Serizawa M, et al. (2004): Master's thesis, Rho Ohnishi, Shinshu University

Terminator

Terminator sequence Absolute position Position from stop codon Free energy [kcal/mol] Downstream of
CGTAACCAGAGGTGCTCTTTCCCTCTGGTTTTTTTGCGAAGTG
     >>>>>>>         <<<<<<<
1235140..1235162
1..23
-11.8
yjbJ
